Pathway figure: Paclitaxel treatment enhances lymphatic metastasis of B16F10 melanoma cells via CCL21/CCR7 axis
Paper: Paclitaxel treatment enhances lymphatic metastasis of B16F10 melanoma cells via CCL21/CCR7 axis. Li Zhang, et al. Int J Biol Sci. 2022;18(4):1476-1490. PMC8898365, F9

Caption: Schematic illustration of CCL21/CCR7 signalling-mediated lymphatic metastasis in B16F10 cells treated with PTX. A. Lymphatic metastasis occurred in B16F10 melanoma through CCL21/CCR7 signalling pathway. B. PTX treatment enhanced the expression of CCR7 in B16F10 melanoma cells, which facilitated B16F10 cell migration through the activation of JNK and p38 signalling pathways, resulting in enhanced lymphatic metastasis in B16F10 melanoma cells. C. Blocking the CCL21/CCR7 signalling pathway through CCR7 mAb efficiently abolished lymphatic metastasis of B16F10 tumour cells induced by PTX treatment.
